# RIAM-VASP complex

Organism: Homo sapiens

## Subunits
Amyloid beta A4 precursor protein-binding family B member 1-interacting protein (APBB1IP, UniProt Q7Z5R6). Appears to function in the signal transduction from Ras activation to actin cytoskeletal remodeling. Suppresses insulin-induced promoter activities through AP1 and SRE. Mediates Rap1-induced adhesion.
Vasodilator-stimulated phosphoprotein (VASP, UniProt P50552). Ena/VASP proteins are actin-associated proteins involved in a range of processes dependent on cytoskeleton remodeling and cell polarity such as axon guidance, lamellipodial and filopodial dynamics, platelet activation and cell migration. VASP promotes actin filament elongation. It protects the barbed end of growing actin filaments against capping and increases the rate of actin polymerization in the presence of capping protein. VASP stimulates actin filament elongation by promoting the transfer of profilin- bound actin monomers onto the barbed end of growing actin filaments. Plays a role in actin-based mobility of Listeria monocytogenes in host cells. Regulates actin dynamics in platelets and plays an important role in regulating platelet aggregation